2-oxo-2H-pyran (cpd23066) in ModelSEED biochemistry

formula C5H4O2, charge 0, mass 96.0; SMILES O=c1cccco1; InChIKey ZPSJGADGUYYRKE-UHFFFAOYSA-N

Synonyms: 2-pyranone; 2-pyrone; 2H-pyran-2-one; 5-hydroxy-2,4-pentadienoic acid delta -lactone; coumalin

MetaCyc CPD-11706

Formed in:
- H2O [inside] + ATP [inside] + 2-oxo-2H-pyran [outside] => ADP [inside] + Phosphate [inside] + H+ [inside] + 2-oxo-2H-pyran [inside] (rxn18380, EC 3.6.3.17)